Curated chemical-gene interactions, Comparative Toxicogenomics Database
Organism: Rattus norvegicus

The compound analog results in increased expression of mRNA:
- Cyp2b1, Cyp2b2 (PMID 21453690)

The compound analog results in increased expression of protein:
- Cyp2b1, Cyp2b2 (PMID 21453690)

The compound results in increased expression of mRNA:
- Cyp2b1, Cyp2b2 (PMID 21453690)

The compound results in increased expression of protein:
- Cyp2b1, Cyp2b2 (PMID 21453690)

The compound results in decreased expression of mRNA:
- G6pc1, Pck1 (PMID 23231652)

The compound results in decreased expression of protein:
- G6pc1, Pck1 (PMID 23231652)

Interactions in context:
- the compound analog promotes the reaction [NR1I3 protein binds to CYP2B2 promoter] (PMID 21453690)
- the compound promotes the reaction [NR1I3 protein binds to CYP2B2 promoter] (PMID 21453690, 23231652)
- the compound inhibits the reaction [FOXO1 protein binds to G6PC1 promoter] (PMID 23231652)
- the compound inhibits the reaction [FOXO1 protein binds to PCK1 promoter] (PMID 23231652)
- the compound inhibits the reaction [HNF4A protein binds to G6PC1 promoter] (PMID 23231652)
- the compound promotes the reaction [NR1I3 protein binds to G6PC1 promoter] (PMID 23231652)
- the compound inhibits the reaction [HNF4A protein binds to PCK1 promoter] (PMID 23231652)
- the compound affects the localization of and results in increased activity of NR1I3 protein (PMID 21453690)
- the compound analog affects the localization of and results in increased activity of NR1I3 protein (PMID 21453690)
- the compound promotes the reaction [NR1I3 protein binds to PCK1 promoter] (PMID 23231652)

Effects on cell and tissue processes:
- the compound inhibits the reaction [Dietary Fats results in decreased glucose homeostasis], in Blood (PMID 23231652)
- the compound inhibits the reaction [Dietary Fats results in decreased response to insulin], in Blood (PMID 23231652)

Compound: 2,4,6-triphenyl-1,3-dioxane (MeSH C054589)
